Pathway figure: Schematic of flavonoid biosynthesis in Arabidopsis
Paper: Interactions among enzymes of the Arabidopsis flavonoid biosynthetic pathway. Ian E. Burbulis, et al. Proc Natl Acad Sci U S A. 1999 Oct 26;96(22):12929-12934. PMC23169, F1

Caption: Schematic of flavonoid biosynthesis in Arabidopsis. CHS catalyses the first committed step in this pathway. Three general classes of end product are produced in Arabidopsis: flavonols, anthocyanins, and proanthocyanidins (or condensed tannins). Enzymes are indicated in bold, with the corresponding genetic loci in parentheses. FLS, flavonol synthase; LDOX, leucoanthocyanidin dioxygenase.
